Vinblastine
Homo sapiens, Comparative Toxicogenomics Database, MeSH D014747

Vinblastine results in increased phosphorylation of protein:
- JUN, MAPK8, MAPK9 (PMID 12221076)
- IKBKB, NFKBIA (PMID 17029595)
- QRICH1 (PMID 17510977)

Vinblastine results in increased expression of mRNA:
- ABCA2, ABCA3 (PMID 16928819)
- SOD2 (PMID 9852137)

Vinblastine results in increased expression of protein:
- ABCB1 (PMID 20041327)
- FASLG (PMID 11716366)

Vinblastine results in increased stability of mRNA:
- CXCL8, IL6 (PMID 16499908)

Vinblastine results in decreased expression of mRNA:
- ICAM1, ITGAL (PMID 12649748)

Vinblastine results in decreased expression of protein:
- ICAM1, ITGAL (PMID 12649748)

Vinblastine binds to protein:
- ABCB1 (PMID 23976943)

Vinblastine results in increased activity of protein mutant form:
- ABCB1 (PMID 12711602)

Vinblastine results in decreased activity of protein:
- ABCB11 (PMID 24014644)

Vinblastine results in decreased chemical synthesis of protein:
- IL6 (PMID 16499908)

Vinblastine results in decreased localization of protein:
- NFATC4 (PMID 17044076)

Vinblastine results in increased activity of protein:
- NR1I2 (PMID 20041327)

Vinblastine affects the localization of protein:
- PRKCD (PMID 9852137)

Interactions in context:
- ABCA2 mRNA results in decreased susceptibility to Vinblastine (PMID 16928819)
- ABCA3 mRNA results in decreased susceptibility to Vinblastine (PMID 16928819)
- ABCB1 protein affects the uptake of Vinblastine (PMID 15640379)
- ABCB1 protein results in decreased susceptibility to Vinblastine (PMID 11355955, 15725475, 17284363)
- ABCB1 protein results in increased secretion of Vinblastine (PMID 12235267)
- ABCB1 protein results in increased transport of Vinblastine (PMID 12708479, 16221533, 23976943)
- Amiodarone inhibits the reaction [ABCB1 protein results in increased secretion of Vinblastine] (PMID 12235267)
- Carvedilol inhibits the reaction [ABCB1 protein results in increased transport of Vinblastine] (PMID 12708479)
- [Carvedilol inhibits the reaction [ABCB1 protein results in increased transport of Vinblastine]] which results in decreased susceptibility to Vinblastine (PMID 12708479)
- Clotrimazole inhibits the reaction [ABCB1 protein results in increased secretion of Vinblastine] (PMID 12235267)
- cnidiadin inhibits the reaction [ABCB1 protein results in increased export of Vinblastine] (PMID 15824923)
- Curcumin analog inhibits the reaction [ABCB1 protein results in decreased susceptibility to Vinblastine] (PMID 26689174)
- Curcumin inhibits the reaction [ABCB1 protein results in decreased susceptibility to Vinblastine] (PMID 26689174)
- Cyclosporine inhibits the reaction [ABCB1 protein results in increased secretion of Vinblastine] (PMID 12235267)
- Diazinon affects the reaction [ABCB1 protein results in increased transport of Vinblastine] (PMID 16221533)
- [Elacridar binds to and results in decreased activity of ABCB1 protein] which results in decreased export of Vinblastine (PMID 23976943)
- Erythromycin inhibits the reaction [ABCB1 protein results in increased secretion of Vinblastine] (PMID 12235267)
- [Glycyrrhetinic Acid affects the activity of ABCB1 protein] which affects the susceptibility to Vinblastine (PMID 18204840)
- Ketoconazole inhibits the reaction [ABCB1 protein results in increased secretion of Vinblastine] (PMID 12235267)
- Miconazole inhibits the reaction [ABCB1 protein results in increased secretion of Vinblastine] (PMID 12235267)
- NR1I2 protein promotes the reaction [Vinblastine results in increased expression of ABCB1 protein] (PMID 20041327)
- Reserpine inhibits the reaction [ABCB1 protein results in increased secretion of Vinblastine] (PMID 12235267)
- Sesquiterpenes analog inhibits the reaction [ABCB1 protein results in decreased susceptibility to Vinblastine] (PMID 15466210)
- [sodium arsenite results in increased expression of ABCB1 protein] which results in decreased susceptibility to Vinblastine (PMID 1967174)
- Troleandomycin inhibits the reaction [ABCB1 protein results in increased secretion of Vinblastine] (PMID 12235267)
- Verapamil inhibits the reaction [ABCB1 protein affects the uptake of Vinblastine] (PMID 15640379)
- Verapamil inhibits the reaction [ABCB1 protein results in increased transport of Vinblastine] (PMID 12708479)
- Vinblastine inhibits the reaction [Verapamil analog results in increased activity of ABCB1 protein mutant form] (PMID 12711602)
- [Vinblastine results in increased activity of NR1I2 protein] which results in increased expression of ABCB1 mRNA (PMID 20041327)
- Vinblastine inhibits the reaction [ABCB11 protein results in increased transport of Taurocholic Acid] (PMID 24014644)
- ABCC1 protein affects the susceptibility to Vinblastine (PMID 9334814)
- ABCC1 protein results in decreased susceptibility to Vinblastine (PMID 16156793)
- ABCC2 protein affects the transport of Vinblastine (PMID 15849751, 9525973)
- [isopropyl 5,12-hydroxypentadeca-8,10-dien-6,14-diynoate results in decreased activity of ABCC2 protein] which results in increased uptake of Vinblastine (PMID 25844889)
- Probenecid promotes the reaction [ABCC2 protein affects the transport of Vinblastine] (PMID 15849751)
- [verlukast results in decreased activity of ABCC2 protein] which results in increased uptake of Vinblastine (PMID 25844889)
- ABLIM1 protein affects the susceptibility to Vinblastine (PMID 16217747)
- ACAT2 protein affects the susceptibility to Vinblastine (PMID 16217747)
- ACOT13 protein affects the susceptibility to Vinblastine (PMID 16217747)
- ACP1 protein affects the susceptibility to Vinblastine (PMID 16217747)
- ADD3 protein affects the susceptibility to Vinblastine (PMID 16217747)
- AOX1 protein affects the susceptibility to Vinblastine (PMID 16217747)
- APOBEC3C protein affects the susceptibility to Vinblastine (PMID 16217747)
- ATP5ME protein affects the susceptibility to Vinblastine (PMID 16217747)
- ATP5MF protein affects the susceptibility to Vinblastine (PMID 16217747)
- AURKB protein affects the susceptibility to Vinblastine (PMID 16217747)
- AXL protein affects the susceptibility to Vinblastine (PMID 16217747)
- BIRC2 protein affects the susceptibility to Vinblastine (PMID 16217747)
- BIRC3 protein affects the susceptibility to Vinblastine (PMID 16217747)
- BIRC7 protein results in decreased susceptibility to Vinblastine (PMID 17437058)
- BUB1 protein affects the susceptibility to Vinblastine (PMID 16217747)
- C5ORF15 protein affects the susceptibility to Vinblastine (PMID 16217747)
- CD40LG protein inhibits the reaction [Vinblastine promotes the reaction [CASP3 protein results in increased cleavage of PARP1 protein]] (PMID 16545138)
- Vinblastine promotes the reaction [CASP3 protein results in increased cleavage of PARP1 protein] (PMID 16545138)
- CAT protein affects the susceptibility to Vinblastine (PMID 16217747)
- CCN2 protein affects the susceptibility to Vinblastine (PMID 16217747)
- CCNB1 protein affects the susceptibility to Vinblastine (PMID 16217747)
- CCNB1 protein results in increased susceptibility to Vinblastine (PMID 16849574)
- CCNB2 protein affects the susceptibility to Vinblastine (PMID 16217747)
- CD40LG protein results in decreased susceptibility to Vinblastine (PMID 16545138)
- CDCA8 protein affects the susceptibility to Vinblastine (PMID 16217747)
- CDK1 protein affects the susceptibility to Vinblastine (PMID 16217747)
- CDK2 protein affects the susceptibility to Vinblastine (PMID 16217747)
- CDKN2C protein affects the susceptibility to Vinblastine (PMID 16217747)
- CENPA protein affects the susceptibility to Vinblastine (PMID 16217747)
- CKAP2 protein affects the susceptibility to Vinblastine (PMID 16217747)
- COX17 protein affects the susceptibility to Vinblastine (PMID 16217747)
- COX5A protein affects the susceptibility to Vinblastine (PMID 16217747)
- COX6B1 protein affects the susceptibility to Vinblastine (PMID 16217747)
- CREG1 protein affects the susceptibility to Vinblastine (PMID 16217747)
- CRIPT protein affects the susceptibility to Vinblastine (PMID 16217747)
- CXCL5 protein affects the susceptibility to Vinblastine (PMID 16217747)
- CXCL8 protein affects the susceptibility to Vinblastine (PMID 16217747)
- Paclitaxel inhibits the reaction [Vinblastine results in increased stability of CXCL8 mRNA] (PMID 16499908)
- DCPS protein affects the susceptibility to Vinblastine (PMID 16217747)
- DDX23 protein affects the susceptibility to Vinblastine (PMID 16217747)
- DERA protein affects the susceptibility to Vinblastine (PMID 16217747)
- DFFB protein affects the susceptibility to Vinblastine (PMID 16217747)
- DIPK1A protein affects the susceptibility to Vinblastine (PMID 16217747)
- DKK1 protein affects the susceptibility to Vinblastine (PMID 16217747)
- DKK3 protein affects the susceptibility to Vinblastine (PMID 16217747)
- DONSON protein affects the susceptibility to Vinblastine (PMID 16217747)
- DSCC1 protein affects the susceptibility to Vinblastine (PMID 16217747)
- E2F1 protein results in increased susceptibility to Vinblastine (PMID 16849574)
- EFCAB7 protein affects the susceptibility to Vinblastine (PMID 16217747)
- EMP2 protein affects the susceptibility to Vinblastine (PMID 16217747)
- EPCAM protein affects the susceptibility to Vinblastine (PMID 16217747)
- ERBB2 protein affects the susceptibility to Vinblastine (PMID 10327070)
- EREG protein affects the susceptibility to Vinblastine (PMID 16217747)
- ETFB protein affects the susceptibility to Vinblastine (PMID 16217747)
- EXOSC9 protein affects the susceptibility to Vinblastine (PMID 16217747)
- FAM3C protein affects the susceptibility to Vinblastine (PMID 16217747)
- FANCL protein affects the susceptibility to Vinblastine (PMID 16217747)
- FEN1 protein affects the susceptibility to Vinblastine (PMID 16217747)
- FKBP1A protein affects the susceptibility to Vinblastine (PMID 16217747)
- FLI1 protein affects the susceptibility to Vinblastine (PMID 16217747)
- FN1 protein affects the susceptibility to Vinblastine (PMID 16217747)
- FOSL1 protein affects the susceptibility to Vinblastine (PMID 16217747)
- G0S2 protein affects the susceptibility to Vinblastine (PMID 16217747)
- GGCT protein affects the susceptibility to Vinblastine (PMID 16217747)
- GGCX protein affects the susceptibility to Vinblastine (PMID 16217747)
- GMNN protein affects the susceptibility to Vinblastine (PMID 16217747)
- GNPTAB protein affects the susceptibility to Vinblastine (PMID 16217747)
- GPR176 protein affects the susceptibility to Vinblastine (PMID 16217747)
- GPSM2 protein affects the susceptibility to Vinblastine (PMID 16217747)
- GTF2I protein affects the susceptibility to Vinblastine (PMID 16217747)
- GTF3A protein affects the susceptibility to Vinblastine (PMID 16217747)
- GTSE1 protein affects the susceptibility to Vinblastine (PMID 16217747)
- GUSB protein affects the susceptibility to Vinblastine (PMID 16217747)
- H1-2 protein affects the susceptibility to Vinblastine (PMID 16217747)
- HADH protein affects the susceptibility to Vinblastine (PMID 16217747)
- HCLS1 protein affects the susceptibility to Vinblastine (PMID 16217747)
- HMGB1 protein affects the susceptibility to Vinblastine (PMID 16217747)
- HMGB2 protein affects the susceptibility to Vinblastine (PMID 16217747)
- HMGN3 protein affects the susceptibility to Vinblastine (PMID 16217747)
- HMMR protein affects the susceptibility to Vinblastine (PMID 16217747)
- HOMER1 protein affects the susceptibility to Vinblastine (PMID 16217747)
- ID2 protein affects the susceptibility to Vinblastine (PMID 16217747)
- IDH2 protein affects the susceptibility to Vinblastine (PMID 16217747)
- IGF2BP3 protein affects the susceptibility to Vinblastine (PMID 16217747)
- Vinblastine results in decreased localization of [IKBKB protein binds to NFKBIA protein] (PMID 17029595)
- IL13RA2 protein affects the susceptibility to Vinblastine (PMID 16217747)
- IL1B protein affects the susceptibility to Vinblastine (PMID 16217747)
- INHBA protein affects the susceptibility to Vinblastine (PMID 16217747)
- ITGB1BP1 protein affects the susceptibility to Vinblastine (PMID 16217747)
- TP53 protein affects the reaction [Vinblastine results in increased phosphorylation of JUN protein] (PMID 12221076)
- KANK1 protein affects the susceptibility to Vinblastine (PMID 16217747)
- KAZN protein affects the susceptibility to Vinblastine (PMID 16217747)
- KIF11 protein affects the susceptibility to Vinblastine (PMID 16217747)
- KIF15 protein affects the susceptibility to Vinblastine (PMID 16217747)
- KIF1B protein affects the susceptibility to Vinblastine (PMID 16217747)
- KIF20A protein affects the susceptibility to Vinblastine (PMID 16217747)
- KIF23 protein affects the susceptibility to Vinblastine (PMID 16217747)
- KIF4A protein affects the susceptibility to Vinblastine (PMID 16217747)
- KPNA2 protein affects the susceptibility to Vinblastine (PMID 16217747)
- LMNB1 protein affects the susceptibility to Vinblastine (PMID 16217747)
- LPAR1 protein affects the susceptibility to Vinblastine (PMID 16217747)
- LRRC1 protein affects the susceptibility to Vinblastine (PMID 16217747)
- LSM7 protein affects the susceptibility to Vinblastine (PMID 16217747)
- LTBP2 protein affects the susceptibility to Vinblastine (PMID 16217747)
- MAD2L1 protein affects the susceptibility to Vinblastine (PMID 16217747)
- TP53 protein affects the reaction [Vinblastine results in increased phosphorylation of MAPK8 protein] (PMID 12221076)
- TP53 protein affects the reaction [Vinblastine results in increased phosphorylation of MAPK9 protein] (PMID 12221076)
- MAPKAPK5 protein affects the susceptibility to Vinblastine (PMID 16217747)
- MELK protein affects the susceptibility to Vinblastine (PMID 16217747)
- MME protein affects the susceptibility to Vinblastine (PMID 16217747)
- MMP1 protein affects the susceptibility to Vinblastine (PMID 16217747)
- MOK protein affects the susceptibility to Vinblastine (PMID 16217747)
- MRPL57 protein affects the susceptibility to Vinblastine (PMID 16217747)
- MYC protein affects the susceptibility to Vinblastine (PMID 18802399)
- MYCBP protein affects the susceptibility to Vinblastine (PMID 16217747)
- NCAPG protein affects the susceptibility to Vinblastine (PMID 16217747)
- NCAPH protein affects the susceptibility to Vinblastine (PMID 16217747)
- NDC80 protein affects the susceptibility to Vinblastine (PMID 16217747)
- NDUFA1 protein affects the susceptibility to Vinblastine (PMID 16217747)
- NDUFA13 protein affects the susceptibility to Vinblastine (PMID 16217747)
- NDUFA3 protein affects the susceptibility to Vinblastine (PMID 16217747)
- NDUFA7 protein affects the susceptibility to Vinblastine (PMID 16217747)
- NDUFB2 protein affects the susceptibility to Vinblastine (PMID 16217747)
- NDUFC1 protein affects the susceptibility to Vinblastine (PMID 16217747)
- NDUFC2 protein affects the susceptibility to Vinblastine (PMID 16217747)
- NDUFS6 protein affects the susceptibility to Vinblastine (PMID 16217747)
- NDUFV2 protein affects the susceptibility to Vinblastine (PMID 16217747)
- Vinblastine inhibits the reaction [pregna-4,17-diene-3,16-dione results in decreased activity of NR1H4 protein] (PMID 25257666)
- NSMAF protein affects the susceptibility to Vinblastine (PMID 16217747)
- NUDT15 protein affects the susceptibility to Vinblastine (PMID 16217747)
- NUDT4 protein affects the susceptibility to Vinblastine (PMID 16217747)
- NUSAP1 protein affects the susceptibility to Vinblastine (PMID 16217747)
- OAZ1 protein affects the susceptibility to Vinblastine (PMID 16217747)
- OIP5 protein affects the susceptibility to Vinblastine (PMID 16217747)
- OR10B1P protein affects the susceptibility to Vinblastine (PMID 16217747)
- OR1I1 protein affects the susceptibility to Vinblastine (PMID 16217747)
- ORC6 protein affects the susceptibility to Vinblastine (PMID 16217747)
- OSBPL10 protein affects the susceptibility to Vinblastine (PMID 16217747)
- PDHB protein affects the susceptibility to Vinblastine (PMID 16217747)
- PELO protein affects the susceptibility to Vinblastine (PMID 16217747)
- PGRMC1 protein affects the susceptibility to Vinblastine (PMID 16217747)
- PIR protein affects the susceptibility to Vinblastine (PMID 16217747)
- PLAU protein affects the susceptibility to Vinblastine (PMID 16217747)
- PRC1 protein affects the susceptibility to Vinblastine (PMID 16217747)
- PSMB1 protein affects the susceptibility to Vinblastine (PMID 16217747)
- PSME4 protein affects the susceptibility to Vinblastine (PMID 16217747)
- PTGES3 protein affects the susceptibility to Vinblastine (PMID 16217747)
- PTTG1 protein affects the susceptibility to Vinblastine (PMID 16217747)
- PTX3 protein affects the susceptibility to Vinblastine (PMID 16217747)
- RAB11FIP1 protein affects the susceptibility to Vinblastine (PMID 16217747)
- RACGAP1 protein affects the susceptibility to Vinblastine (PMID 16217747)
- RANBP1 protein affects the susceptibility to Vinblastine (PMID 16217747)
- REV3L protein affects the susceptibility to Vinblastine (PMID 16217747)
- RFC5 protein affects the susceptibility to Vinblastine (PMID 16217747)
- RPA3 protein affects the susceptibility to Vinblastine (PMID 16217747)
- RPS26L protein affects the susceptibility to Vinblastine (PMID 16217747)
- RRM2 protein affects the susceptibility to Vinblastine (PMID 16217747)
- SERPINB2 protein affects the susceptibility to Vinblastine (PMID 16217747)
- SERPINE1 protein affects the susceptibility to Vinblastine (PMID 16217747)
- SFXN1 protein affects the susceptibility to Vinblastine (PMID 16217747)
- SHTN1 protein affects the susceptibility to Vinblastine (PMID 16217747)
- SKIC8 protein affects the susceptibility to Vinblastine (PMID 16217747)
- SKP2 protein affects the susceptibility to Vinblastine (PMID 16217747)
- SLC22A3 protein affects the susceptibility to Vinblastine (PMID 16217747)
- SNRNP25 protein affects the susceptibility to Vinblastine (PMID 16217747)
- SNX10 protein affects the susceptibility to Vinblastine (PMID 16217747)
- SOD1 protein affects the susceptibility to Vinblastine (PMID 16217747)
- bisindolylmaleimide I inhibits the reaction [Vinblastine results in increased expression of SOD2 mRNA] (PMID 9852137)
- calphostin C inhibits the reaction [Vinblastine results in increased expression of SOD2 mRNA] (PMID 9852137)
- Cycloheximide promotes the reaction [Vinblastine results in increased expression of SOD2 mRNA] (PMID 9852137)
- Dactinomycin inhibits the reaction [Vinblastine results in increased expression of SOD2 mRNA] (PMID 9852137)
- Tetradecanoylphorbol Acetate inhibits the reaction [Vinblastine results in increased expression of SOD2 mRNA] (PMID 9852137)
- SORT1 protein affects the susceptibility to Vinblastine (PMID 16217747)
- SRD5A1 protein affects the susceptibility to Vinblastine (PMID 16217747)
- SRGN protein affects the susceptibility to Vinblastine (PMID 16217747)
- Vinblastine deficiency results in decreased activity of and affects the localization of STAT1 protein (PMID 28086195)
- Vinblastine deficiency results in decreased activity of and affects the localization of STAT3 protein (PMID 28086195)
- STC2 protein affects the susceptibility to Vinblastine (PMID 16217747)
- STK26 protein affects the susceptibility to Vinblastine (PMID 16217747)
- STRN protein affects the susceptibility to Vinblastine (PMID 16217747)
- SUCLA2 protein affects the susceptibility to Vinblastine (PMID 16217747)
- SUCLG1 protein affects the susceptibility to Vinblastine (PMID 16217747)
- SULT1A1 protein affects the susceptibility to Vinblastine (PMID 16217747)
- SYDE1 protein affects the susceptibility to Vinblastine (PMID 16217747)
- TBC1D4 protein affects the susceptibility to Vinblastine (PMID 16217747)
- TDG protein affects the susceptibility to Vinblastine (PMID 16217747)
- TFPI2 protein affects the susceptibility to Vinblastine (PMID 16217747)
- TMEM134 protein affects the susceptibility to Vinblastine (PMID 16217747)
- TMEM14A protein affects the susceptibility to Vinblastine (PMID 16217747)
- TMEM156 protein affects the susceptibility to Vinblastine (PMID 16217747)
- TMEM97 protein affects the susceptibility to Vinblastine (PMID 16217747)
- TMPO protein affects the susceptibility to Vinblastine (PMID 16217747)
- TOP2A protein affects the susceptibility to Vinblastine (PMID 16217747)
- TPD52L1 protein affects the susceptibility to Vinblastine (PMID 16217747)
- TRIM2 protein affects the susceptibility to Vinblastine (PMID 16217747)
- TRMT5 protein affects the susceptibility to Vinblastine (PMID 16217747)
- TSPAN13 protein affects the susceptibility to Vinblastine (PMID 16217747)
- TTF2 protein affects the susceptibility to Vinblastine (PMID 16217747)
- TTK protein affects the susceptibility to Vinblastine (PMID 16217747)
- UQCR10 protein affects the susceptibility to Vinblastine (PMID 16217747)
- VEGFC protein affects the susceptibility to Vinblastine (PMID 16217747)
- WSB2 protein affects the susceptibility to Vinblastine (PMID 16217747)
- YWHAQ protein affects the susceptibility to Vinblastine (PMID 16217747)
- ZDHHC11 protein affects the susceptibility to Vinblastine (PMID 16217747)
- ZFP36L2 protein affects the susceptibility to Vinblastine (PMID 16217747)
- ZWINT protein affects the susceptibility to Vinblastine (PMID 16217747)

Effects on cell and tissue processes:
- Vinblastine results in increased activation of protein kinase C activity, in Lung, Cell Line, Tumor (PMID 9852137)
- [sodium arsenite affects alkaloid metabolic process] which results in increased abundance of Vinblastine, in Hep G2 Cells (PMID 38734222)
- [Probenecid analog co-treated with Vinblastine] affects amino acid metabolic process, in MCF-7 Cells (PMID 38101600)
- [[Probenecid analog co-treated with Vinblastine] affects amino acid metabolic process] which results in decreased abundance of Cystathionine, in MCF-7 Cells (PMID 38101600)
- [[Probenecid analog co-treated with Vinblastine] affects amino acid metabolic process] which results in decreased abundance of Glutamic Acid, in MCF-7 Cells (PMID 38101600)
- CD40LG protein inhibits the reaction [Vinblastine results in increased apoptotic process], in Breast, Cell Line, Tumor (PMID 16545138)
- CD40LG protein inhibits the reaction [Vinblastine results in increased apoptotic process], in Blood, Cell Line, Tumor (PMID 16545138)
- Nicotine inhibits the reaction [Vinblastine results in increased apoptotic process], in U937 Cells (PMID 8370474)
- Probenecid analog promotes the reaction [Vinblastine results in increased apoptotic process], in MCF-7 Cells (PMID 38101600)
- TYMP inhibits the reaction [Vinblastine results in increased apoptotic process], in Jurkat Cells (PMID 15907805)
- Vinblastine promotes the reaction [Probenecid analog results in increased apoptotic process], in MDA-MB-231 Cells (PMID 38101600)
- Vinblastine promotes the reaction [Probenecid analog results in increased apoptotic process], in MCF-7 Cells (PMID 38101600)
- Vinblastine results in increased apoptotic process, in Jurkat Cells (PMID 15907805)
- Vinblastine results in increased apoptotic process, in U937 Cells (PMID 8370474)
- Vinblastine results in increased apoptotic process, in Bone and Bones, Cell Line, Tumor (PMID 15829011)
- Vinblastine results in increased apoptotic process, in Breast, Cell Line, Tumor (PMID 16545138)
- Vinblastine results in increased apoptotic process, in Blood, Cell Line, Tumor (PMID 16545138)
- Vinblastine results in increased apoptotic process, in HeLa Cells (PMID 22044164)
- Vinblastine results in increased apoptotic process, in MCF-7 Cells (PMID 38101600)
- Probenecid analog promotes the reaction [[Vinblastine affects carnitine metabolic process] which results in decreased abundance of propionylcarnitine], in MCF-7 Cells (PMID 38101600)
- Vinblastine affects carnitine metabolic process, in MCF-7 Cells (PMID 38101600)
- Vinblastine affects carnitine metabolic process, in MDA-MB-231 Cells (PMID 38101600)
- [Vinblastine affects carnitine metabolic process] which results in decreased abundance of Carnitine, in MCF-7 Cells (PMID 38101600)
- [Vinblastine affects carnitine metabolic process] which results in decreased abundance of propionylcarnitine, in MDA-MB-231 Cells (PMID 38101600)
- [Tamoxifen co-treated with Vinblastine] results in decreased cell cycle, in Prostate, Cell Line, Tumor (PMID 7753712)
- Toremifene promotes the reaction [Vinblastine results in decreased cell cycle], in Breast, Cell Line, Tumor (PMID 8123940)
- Vinblastine results in decreased cell cycle, in Breast, Cell Line, Tumor (PMID 8123940)
- [Tamoxifen co-treated with Vinblastine] results in increased cell death, in Prostate, Cell Line, Tumor (PMID 7753712)
- Vinblastine results in increased cell death, in Blood, Cell Line, Tumor (PMID 27099147)
- Vinblastine results in increased cell death, in HCT116 Cells (PMID 30291943)
- Vinblastine results in increased cell death, in Astrocytes, Cell Line, Tumor (PMID 30291943)
- Vinblastine results in increased cell death, in Lung, Fibroblasts, Cell Line (PMID 30291943)
- Toremifene promotes the reaction [Vinblastine results in decreased cell population proliferation], in Breast, Cell Line, Tumor (PMID 8123940)
- Vinblastine results in decreased cell population proliferation, in Breast, Cell Line, Tumor (PMID 8123940)
- Probenecid analog promotes the reaction [Vinblastine results in decreased cellular metabolic process], in MCF-7 Cells (PMID 38101600)
- Probenecid analog promotes the reaction [Vinblastine results in decreased cellular metabolic process], in MDA-MB-231 Cells (PMID 38101600)
- Vinblastine results in decreased cellular metabolic process, in MCF-7 Cells (PMID 38101600)
- Vinblastine results in decreased cellular metabolic process, in MDA-MB-231 Cells (PMID 38101600)
- [Probenecid analog co-treated with Vinblastine] affects glutathione metabolic process, in MCF-7 Cells (PMID 38101600)
- [[Probenecid analog co-treated with Vinblastine] affects glutathione metabolic process] which results in decreased abundance of Glutathione, in MCF-7 Cells (PMID 38101600)
- [Probenecid analog affects import into cell] which results in increased import of Vinblastine, in MDA-MB-231 Cells (PMID 38101600)
- [Probenecid analog affects import into cell] which results in increased import of Vinblastine, in Neuroglia, Cell Line, Tumor (PMID 38101600)
- Vinblastine results in decreased leukocyte chemotaxis, in Neutrophils (PMID 3973653)
- Vinblastine metabolite results in increased micronucleus organization, in Lymphocytes, Cell Line (PMID 32087850)
- Vinblastine results in increased micronucleus organization, in Spleen, Cell Line (PMID 32050487)
- Vinblastine results in increased negative regulation of cell population proliferation, in Hep G2 Cells (PMID 29933105)
- [[alisol B 23-acetate results in increased positive regulation of cellular response to drug] which results in increased susceptibility to Vinblastine] which results in increased negative regulation of G2/M transition of mitotic cell cycle, in Hep G2 Cells, K562 Cells (PMID 15294447)
- Verapamil promotes the reaction [Vinblastine results in increased positive regulation of cell death], in Hep G2 Cells (PMID 17982279)
- Vinblastine results in increased positive regulation of cell death, in MCF-7 Cells (PMID 9582369)
- Vinblastine results in increased positive regulation of cell death, in Hep G2 Cells (PMID 17982279)
- Vinblastine results in increased positive regulation of cell death, in Pancreas, Cell Line, Tumor (PMID 25189999)
- Vitamin B 12 promotes the reaction [Vinblastine results in increased positive regulation of cell death], in Hep G2 Cells (PMID 17982279)
- Vinblastine results in decreased positive regulation of cell population proliferation, in Myeloid Progenitor Cells, Cell Line, Tumor (PMID 25084985)
- [alisol B 23-acetate results in increased positive regulation of cellular response to drug] which results in increased susceptibility to Vinblastine, in Hep G2 Cells, K562 Cells (PMID 15294447)
- Vinblastine results in decreased positive regulation of microtubule polymerization, in MCF-7 Cells (PMID 25446499)
- Vinblastine results in increased positive regulation of NF-kappaB transcription factor activity, in MCF-7 Cells (PMID 9582369)
- [Probenecid analog co-treated with Vinblastine] results in increased reactive oxygen species metabolic process, in MCF-7 Cells (PMID 38101600)
- [Probenecid analog co-treated with Vinblastine] results in increased reactive oxygen species metabolic process, in MDA-MB-231 Cells (PMID 38101600)
- [[Probenecid analog co-treated with Vinblastine] results in increased reactive oxygen species metabolic process] which results in increased abundance of Reactive Oxygen Species, in MCF-7 Cells (PMID 38101600)
- Vinblastine results in increased reactive oxygen species metabolic process, in MDA-MB-231 Cells (PMID 38101600)
- [Vinblastine results in increased reactive oxygen species metabolic process] which results in increased abundance of Reactive Oxygen Species, in MDA-MB-231 Cells (PMID 38101600)
- [Atorvastatin results in decreased transepithelial transport] which results in decreased transport of Vinblastine, in Caco-2 Cells (PMID 10751037)
- Vinblastine results in decreased tubulin complex assembly, in Cell Line, Tumor (PMID 27391350)
